# ANXA11
Organism: Homo sapiens
Identifier: P50995
Protein name: Annexin A11

Regulation collected from pathway and interaction resources:
- Signalling regulators without a cited paper, each activates ANXA11: CDK4 [Wang]
- AR (Androgen receptor) regulates transcription of ANXA11 [HTRIdb; PMID 20610535]
- FOXP3 (Forkhead box protein P3) regulates transcription of ANXA11 [HTRIdb; PMID 20554955]
- hsa-miR-122a;hsa-miR-122 targets the mRNA of ANXA11 [miRTarBase; PMID 19296470]
- Binding partners, no direction known: ALG2 [HINT, HPRD, Lit-BM-17, SPIKE; PMID 11883939, 12445460, 20691033, 18256029]; CEP55 [HINT, HuRI, InnateDB, IntAct; PMID 25910212, 25416956, 31515488, 32296183]; ENO2 [HPRD, SPIKE; PMID 16169070]; HNRNPH3 [HPRD, SPIKE; PMID 16169070]; PDCD6 [ELM, HINT, HPRD, InnateDB, IntAct, Lit-BM-17, SPIKE; PMID 11883939, 12445460, 18256029, 25910212, 25416956, 31515488, 16189514]; PLSCR1 [HPRD, SPIKE; PMID 16189514, 16713569]; S100A6 [HPRD, SPIKE; PMID 10037139, 12601007, 1299619, 16189514]; SRI [HPRD, SPIKE; PMID 9268363, 16189514]; TFG [HINT, InnateDB, IntAct; PMID 25910212, 25416956, 31515488]

Intercellular roles and location: intracellular
NetPath pathways: T Cell Receptor (TCR)